PPI subnetwork of DEGs from HC and EC tissue
Unveiling mitochondria as central components driving cognitive decline in alzheimer's disease through cross-transcriptomic analysis of hippocampus and entorhinal cortex microarray datasets. Pajaree Sonsungsan, et al. Heliyon. 2024 Oct 30;10(20). PMC11534180, F13

PPI subnetwork of DEGs from HC and EC tissue. Nodes represent genes. Edges represent the interactions between genes from the String database. The network shows a largest subnetwork. The color ring of each node highlighted the enrichment analysis of cellular component and key pathways including Oxidative phosphorylation and AD pathway

Automatic matches of the figure's words to Homo sapiens gene names (unchecked): SNAP25, CALM3, SYT1, GAPDH, ACTB, TUBB, RPL13A, CAPS, RPL4, RPS9, RPL8
